Riboflavin metabolism in Zea mays
Subsystem of Published model iRS1563, a genome-scale metabolic model of Zea mays. It holds 7 reactions and 12 genes.
The model file names no subsystems; reactions are grouped by the subsystem or pathway that their identifiers have in BiGG, VMH, KEGG or MetaCyc, so a group may be only a fragment of its pathway.

reaction | equation | compartment | EC | gene rule | PMID
GTP 7,8-8,9-dihydrolase (diphosphate-forming) | 3 H2O + GTP → Diphosphate + Formate + 2 H+ + 2,5-Diamino-6-(5'-phosphoribosylamino)-4-pyrimidineone | cytoplasm | - | LOC103637109 | -
2,5-Diamino-6-hydroxy-4-(5-phosphoribosylamino)-pyrimidine 2-aminohydrolase | H2O + H+ + 2,5-Diamino-6-(5'-phosphoribosylamino)-4-pyrimidineone → NH3 + 5-Amino-6-(5'-phosphoribosylamino)uracil | cytoplasm | - | - | -
5-amino-6-(5-phosphoribitylamino)uracil:NADP+ 1'-oxidoreductase | NADPH + H+ + 5-Amino-6-(5'-phosphoribosylamino)uracil → NADP+ + 5-Amino-6-(5'-phosphoribitylamino)uracil | cytoplasm | - | LOC100279513 and LOC100279513 | -
Hydroquinone:oxygen oxidoreductase | Oxygen + 2 p-Benzenediol → 2 H2O + 2 p-Benzoquinone | cytoplasm | - | LOC103649574 | -
D-ribulose 5-phosphate formate-lyase (L-3,4-dihydroxybutan-2-one 4-phosphate-forming) | D-Ribulose 5-phosphate → Formate + H+ + 3,4-Dihydroxy-2-butanone 4-phosphate | cytoplasm | - | LOC101202729 or LOC100191772 | -
6,7-Dimethyl-8-(1-D-ribityl)lumazine:6,7-dimethyl-8-(1-D-ribityl) | 5-Amino-6-(1-D-ribitylamino)uracil + 3,4-Dihydroxy-2-butanone 4-phosphate → 2 H2O + Orthophosphate + H+ + 6,7-Dimethyl-8-(1-D-ribityl)lumazine | cytoplasm | - | LOC100284704 and LOC100280755 | -
6,7-Dimethyl-8-(1-D-ribityl)lumazine:6,7-dimethyl-8-(1-D- ribityl)lumazine 2,3-butanediyltransferase | H+ + 2 6,7-Dimethyl-8-(1-D-ribityl)lumazine → Riboflavin + 5-Amino-6-(1-D-ribitylamino)uracil | cytoplasm | - | LOC100279508 or (LOC100192939 or LOC103650331 or LOC100192939 or AC234160.1_FG003 or LOC103650331 or LOC103650331) or (LOC103630392 or LOC103630392) | -